Growth cone membrane
Organism: Homo sapiens
Source: UniProt location, location

Members (4):
- FLRT3, GAP43, LAMP5, ZFYVE27